Pathway figure: Characterization of a Haematococcus pluvialis Diacylglycerol Acyltransferase 1 and Its Potential in Unsaturated Fatty Acid-Rich Triacylglycerol Production
Paper: Characterization of a Haematococcus pluvialis Diacylglycerol Acyltransferase 1 and Its Potential in Unsaturated Fatty Acid-Rich Triacylglycerol Production. Hongli Cui, et al. Front Plant Sci. 2021;12:771300. PMC8688921, F6

Caption: A hypothesized working model illustrating the potential dual-function of HpDGAT1 in TAG and EAST biosynthesis in H. pluvialis. Briefly, under stress conditions, the HpDGAT1 transcript was obviously increased, which was accompanied by the significant increase of TAG and EAST contents. The genetic engineering of HpDGAT1 in Chlamydomonas reinhardtii (Cre) and Arabidopsis thaliana (Ath) significantly enhanced the MUFAs- and PUFAs-rich TAG accumulation. The de novo synthesized fatty acyls constitute the acyl-ACP or acyl-CoA pools, which consequently enter Kennedy pathway for the synthesis of TAG in cytoplasm endoplasmic reticulum (ER) or chloroplast ER (cER). HpDGAT1 could catalyze the prokaryotic TAG accumulation in chloroplast or probably located in cER (cER is expressed as an elbow-like line linking ER and chloroplast envelope) and utilized both the prokaryotic and eukaryotic DAGs for TAG assembly. In addition, EASTs might be synthesized in chloroplast ER or cytoplasm ER by HpDGAT1 enzyme, which is dependent on availability of free AST and acyl-CoAs. Finally, TAG and EAST are together packed into oil bodies.
